Phenylalanine biosynthesis in Helicobacter pylori 26695
Subsystem of iIT341, a genome-scale metabolic model of Helicobacter pylori 26695. It holds 1 reaction and 1 gene.

- Chorismate → Prephenate in the cytosol. Chorismate mutase (EC 5.4.99.5), encoded by HP0291.